Possible Homo sapiens genes, matched automatically to the figure's text: HOXC8, HDAC3, MYF5
Possible Mus musculus genes, matched automatically to the figure's text: Hoxc8, Hdac3, Myf5

Caption: Graphical representation of the miR-196a pathway. Hoxc8 targets and represses C/EBPβ expression in cooperation with histone deacetylase 3 (HDAC3) through a C/EBPβ 3' regulatory sequence. Cold exposure and adrenergic stimulation lead to an increase in miR-196a expression, which directly suppresses Hoxc8 expression and thereby de-represses C/EBPβ expression. This leads to induction of beige adipogenesis exclusively in MYF5 negative progenitor cells.
Paper: MicroRNA networks regulate development of brown adipocytes. Mirko Trajkovski, et al. Trends Endocrinol Metab. ;24(9):442-450. PMC3979327, F3
Pathway figure: MicroRNA networks regulate development of brown adipocytes
